Moricizine Drug Metabolism (SMP0130929, PW132597)

Organism: Homo sapiens
Category: Metabolite Pathway / Metabolic

Proteins
Solute carrier organic anion transporter family member 1B1 (SLCO1B1, Q9Y6L6)

Compounds and other labels in the diagram
Liver; Moricizine

Summary
Moricizine is a drug that is not metabolized by the human body as determined by current research and biotransformer analysis. Moricizine passes through the liver and is then excreted from the body mainly through the kidney.

References
PMID 29126136, PMID 10358072, PMID 10601278, PMID 10644574